Pathway figure: Dysregulation of the mevalonate pathway during SARS-CoV-2 infection: An in silico study
Paper: Dysregulation of the mevalonate pathway during SARS-CoV-2 infection: An in silico study. Juan Luis Gomez Marti, et al. J Med Virol. ;93(4):2396-2405. PMC9553089, F2
Possible Homo sapiens genes, matched automatically to the figure's text: HMGB1, MVD, KLHL27, FDPS, RHO, FNTA, RABGGTB, COX10, GGPS1, PGGT1B, CD4, RARA, SCAP, SIGMAR1, CD81, SAMHD1

Caption: Schematic representation of proposed genes involved in SARS-CoV-2 pathogenesis based on GSE147507. (A) SARS-CoV-2 infection promotes downregulation of the membrane receptors CyPA and Basigin, both of which are involved in viral internalization. CyPA also contributes to chemotaxis. (B) SARS-CoV-2 upregulates Rab5A, which is involved in early endosome formation, viral replication, and autophagosomal maturation. (C) SARS-CoV-2 upregulates SAMHD1, which colocalizes to endosomes when CD81 expression is decreased. SAMHD1 is also involved in the reverse transcription of HIV. (D) SARS-CoV-2 downregulates SCAP/SREBP, which modulates the mevalonate pathway through activation of FDPS promoter (E). SARS-CoV-2 downregulates FDPS and FDFT1. These genes are involved in downstream geranyl/farnesylation and cholesterol synthesis, respectively (F). SARS-CoV-2 downregulates p53, which helps in preventing SARS-CoV replication (G). SARS-CoV-2 upregulates RAR-α, which is involved in CD4 T-cell activation and autophagy inhibition (H). SARS-CoV-2 downregulates HMGB1, which promotes autophagosome formation when present in the cytoplasm and has chemotactic activity when released extracellularly (I) (figure created with BioRender.com)
